aurofusarin biosynthesis (MetaCyc pathway; reactions matched in BKMS-react)

-  (EC 2.3.1): acetyl-CoA + malonyl-CoA + soluble [acyl-carrier protein] + H+ = 3,5,7,9,11,13-hexaoxotetradecanoyl-[acp] + coenzyme A + CO2
   note: natural substrates, generic, protein
   ids: MetaCyc RXN-16920
-  (EC 2.1.1): S-adenosyl-L-methionine + nor-rubrofusarin = rubrofusarin + S-adenosyl-L-homocysteine + H+
   note: natural substrates
   ids: MetaCyc RXN-16923
-  (EC 1.14.13): rubrofusarin + NADPH + H+ + dioxygen = 9-hydroxyrubrofusarin + NADP+ + H2O
   note: natural substrates
   ids: MetaCyc RXN-16924
-  (EC 1.14.13): rubrofusarin + NADH + H+ + dioxygen = 9-hydroxyrubrofusarin + NAD+ + H2O
   note: natural substrates
   ids: MetaCyc RXN-16924_WOP
-  (EC 1.14.19): 9-hydroxyrubrofusarin + dioxygen + NADPH + H+ = dimeric 9-hydroxyrubrofusarin + NADP+ + H2O
   note: natural substrates
   ids: MetaCyc RXN-16925
-  (EC 1.14.19): 9-hydroxyrubrofusarin + dioxygen + NADH + H+ = dimeric 9-hydroxyrubrofusarin + NAD+ + H2O
   note: natural substrates
   ids: MetaCyc RXN-16925_WOP
-  (EC 1.14.19): rubrofusarin + dioxygen + NADPH + H+ = dimeric rubrofusarin + H2O + NADP+
   note: natural substrates
   ids: MetaCyc RXN-16927
-  (EC 1.14.19): rubrofusarin + dioxygen + NADH + H+ = dimeric rubrofusarin + H2O + NAD+
   note: natural substrates
   ids: MetaCyc RXN-16927_WOP
-  (EC 1.14.13): dimeric rubrofusarin + NADPH + H+ + dioxygen = dimeric rubrofusarin-9-hydroxyrubrofusarin + NADP+ + H2O
   note: natural substrates
   ids: MetaCyc RXN-16928
-  (EC 1.14.13): dimeric rubrofusarin + NADH + H+ + dioxygen = dimeric rubrofusarin-9-hydroxyrubrofusarin + NAD+ + H2O
   note: natural substrates
   ids: MetaCyc RXN-16928_WOP
-  (EC 1.14.13): fuscofusarin + NADPH + H+ + dioxygen = dimeric 9-hydroxyrubrofusarin-fuscofusarin + NADP+ + H2O
   note: natural substrates
   ids: MetaCyc RXN-16930
-  (EC 1.14.13): fuscofusarin + NADH + H+ + dioxygen = dimeric 9-hydroxyrubrofusarin-fuscofusarin + NAD+ + H2O
   note: natural substrates
   ids: MetaCyc RXN-16930_WOP
-  (EC 2.3.1): 3,5,7,9,11,13-hexaoxotetradecanoyl-[acp] = YWA1 + soluble [acyl-carrier protein] + H2O
   note: natural substrates, generic, protein
   ids: MetaCyc RXN-16921
-  (EC 1.1.1): dimeric 9-hydroxyrubrofusarin + NADP+ = aurofusarin + NADPH + H+
   note: natural substrates
   ids: MetaCyc RXN-16926
-  (EC 1.1.1): dimeric 9-hydroxyrubrofusarin + NAD+ = aurofusarin + NADH + H+
   note: natural substrates
   ids: MetaCyc RXN-16926_WOP
-  (EC 1.1.1): dimeric rubrofusarin-9-hydroxyrubrofusarin + NADP+ = fuscofusarin + NADPH + H+
   note: natural substrates
   ids: MetaCyc RXN-16929
-  (EC 1.1.1): dimeric rubrofusarin-9-hydroxyrubrofusarin + NAD+ = fuscofusarin + NADH + H+
   note: natural substrates
   ids: MetaCyc RXN-16929_WOP
-  (EC 1.1.1): dimeric 9-hydroxyrubrofusarin-fuscofusarin + NADP+ = aurofusarin + NADPH + H+
   note: natural substrates
   ids: MetaCyc RXN-16931
-  (EC 1.1.1): dimeric 9-hydroxyrubrofusarin-fuscofusarin + NAD+ = aurofusarin + NADH + H+
   note: natural substrates
   ids: MetaCyc RXN-16931_WOP
-  (EC 4.2.1): YWA1 = nor-rubrofusarin + H2O
   note: natural substrates
   ids: MetaCyc RXN-16922
Gene names in square brackets are Swiss-Prot proteins with that EC number.